AIM18 and AIM46 are mitochondrial inner membrane, heme binding proteins
Organism: Saccharomyces cerevisiae S288C
Type: Gene Ontology causal activity model
Gene products: AIM18, AIM46

Activities:
1. heme binding, enabled by AIM46 [direct assay, mutant phenotype: PMID 36739946]
   part of: biological_process [GO_REF:0000015]
2. heme binding, enabled by AIM18 [direct assay: PMID 36739946]
   part of: biological_process [GO_REF:0000015]
3. heme binding, enabled by AIM18 [mutant phenotype: PMID 36739946]
Other statements:
- AIM18 (located in mitochondrial inner membrane) [direct assay: PMID 36739946]
- AIM46 (located in mitochondrial inner membrane) [direct assay: PMID 36739946]